6-diazo-5-oxo-L-norleucine (cpd37282) in ModelSEED biochemistry

formula C6H10N3O3, charge 1, mass 172.16; SMILES N=[N+]=CC(=O)CC[C@H]([NH3+])C(=O)[O-]; InChIKey LHGVYNDAWRBWGL-YFKPBYRVSA-O

Synonyms: 6-diazo-5-oxo-norleucine; 6-diazo-5-oxonorleucine; Norleucine, 6-diazo-5-oxo-; diazooxonorleucine

MetaCyc CPD0-1627; ChEBI 183231

Formed in:
- Nitrite + 5-oxo-L-lysine => 2 H2O + 6-diazo-5-oxo-L-norleucine (rxn58943)
Consumed in:
- Acetyl-CoA + 6-diazo-5-oxo-L-norleucine <=> CoA + H+ + N(alpha)-acetyl-6-diazo-5-oxo-L-norleucine (rxn56698)
- 6-diazo-5-oxo-L-norleucine + a 6-diazo-5-oxo-L-norleucyl-[6-diazo-5-oxo-L-norleucine-carrier protein] <=> H+ + 6-diazo-5-oxo-L-norleucyl-6-diazo-5-oxo-L-norleucine + a holo-[6-diazo-5-oxo-L-norleucine-carrier protein] (rxn57944)